Curated chemical-gene interactions, Comparative Toxicogenomics Database
Organism: Pan troglodytes

Interactions in context:
- the compound promotes the reaction [CYP3A4 protein results in increased oxidation of 7-benzyloxy-4-trifluoromethylcoumarin] (PMID 19299527)

Compound: Tamoxifen (MeSH D013629)
